Acrylamide
Cricetinae, Comparative Toxicogenomics Database, MeSH D020106

Acrylamide results in increased expression of mRNA:
- DDIT3 (PMID 19013231)

Interactions in context:
- Acrylamide inhibits the reaction [Etoposide results in decreased expression of TOP2A protein] (PMID 20006698)
